ABC transporter-related signaling pathways
The impact of ATP-binding cassette transporters on metabolic diseases. Zixiang Ye, et al. Nutr Metab (Lond). 2020;17:61. PMC7398066, Fig. 2

ABC transporter-related signaling pathways. A: Inhibition of ABC transporters can lead to an increase in oxLDL (shown by dotted line). oxLDL can cause inflammation through the LOX-1/NF-κB pathway to induce ROS production. B: LPS can induce ABCA1 via the TLR4/GPS2/NF-κB pathway to upregulate the gene expression of ABCA1. C: The PKC/PI3-K/Akt/JNK/LXR/RXR pathway is positively correlated with the expression of ABCA1. D: CRH can inhibit the activation of LXR (shown by dotted line) via the CRHR1/PI3-K/Akt pathway. E: IGF-1 can induce the PI3-K/Akt/FOXO1 pathway to activate FOXO1 which can facilitate the transcription of ABCA1 and ABCG5/8. F: MAPK1 can induce the expression of ABCA1. H: Expression of ABC transporters can inhibit the activation of SREBP (shown by dotted line), which can reduce lipogenesis. Abbreviation: ABC: Adenosine triphosphate-binding cassette; oxLDL: Oxidized low-density lipoproteins; LOX-1: Lectin-like oxidized low-density lipoprotein receptor-1; ROS: Reactive oxygen species; LPS: Lipopolysaccharides; TLR4: Toll-like receptor 4; GPS2: G protein pathway suppressor 2; PKC: Protein kinase C; PI3-K: Phosphatidylinositol 3-kinase; Akt: Protein kinase B; JNK: C-Jun N-terminal kinases; LXR: Liver X receptor; RXR: Retinoid-X-receptor; CRH: Corticotropin-releasing hormone; CRHR1: Corticotropin-releasing hormone receptor 1; IGF-1: Insulin-like growth factor 1; FOXO1: Forkhead box protein O1; MAPK1: Mitogen-activated protein kinase 1; SREBP: Sterol regulatory element binding protein; PPAR: peroxisome proliferator-activated receptor

Candidate Homo sapiens genes, from OCR of the figure and alias matching: CRH, IGF1, PC, FOXO1, ABCA1, ABCG8, ABCG5, GPS2, TLR4, CRHR1
